RHEA:59436: 4-amino-L-phenylalanine + holo-[peptidyl-carrier protein] + ATP = 4-amino-L-phenylalanyl-[peptidyl-carrier protein] + AMP + diphosphate

Left side:
- 4-amino-L-phenylalanine [4-amino-L-phenylalanine zwitterion]: CHEBI:143072; formula C9H12N2O2, charge 0; SMILES Nc1ccc(C[C@H]([NH3+])C(=O)[O-])cc1
- holo-[peptidyl-carrier protein]: GENERIC:11480; reactive part O-(pantetheine-4'-phosphoryl)-L-serine residue (CHEBI:64479)
- ATP [ATP(4−)]: CHEBI:30616; formula C10H12N5O13P3, charge -4; SMILES Nc1ncnc2c1ncn2[C@@H]1O[C@H](COP(=O)([O-])OP(=O)([O-])OP(=O)([O-])[O-])[C@@H](O)[C@H]1O
Right side:
- 4-amino-L-phenylalanyl-[peptidyl-carrier protein]: GENERIC:15237; reactive part O-(S-4-amino-L-phenylalanylpantetheine-4'-phosphoryl)serine residue (CHEBI:142855)
- AMP [adenosine 5'-monophosphate(2−)]: CHEBI:456215; formula C10H12N5O7P, charge -2; SMILES Nc1ncnc2c1ncn2[C@@H]1O[C@H](COP(=O)([O-])[O-])[C@@H](O)[C@H]1O
- diphosphate [diphosphate(3−)]: CHEBI:33019; formula HO7P2, charge -3; SMILES O=P([O-])([O-])OP(=O)([O-])O
Reaction SMILES (left to right): NC1=CC=C(C[C@H]([NH3+])C(=O)[O-])C=C1.*N[C@@H](COP(=O)([O-])OCC(C)(C)[C@@H](O)C(=O)NCCC(=O)NCCS)C(*)=O.NC1=NC=NC2=C1N=CN2[C@@H]1O[C@H](COP(=O)([O-])OP(=O)([O-])OP(=O)([O-])[O-])[C@@H](O)[C@H]1O>>*N[C@@H](COP(=O)([O-])OCC(C)(C)[C@@H](O)C(=O)NCCC(=O)NCCSC(=O)[C@@H]([NH3+])CC1=CC=C(N)C=C1)C(*)=O.NC1=NC=NC2=C1N=CN2[C@@H]1O[C@H](COP(=O)([O-])[O-])[C@@H](O)[C@H]1O.O=P([O-])([O-])OP(=O)([O-])O
Status: approved, chemically balanced.
Cross-references: MetaCyc RXN-20195

Enzymes curated in Swiss-Prot (1 proteins, 1 organisms):
- Streptomyces venezuelae (strain ATCC 10712 / CBS 650.69 / DSM 40230 / JCM 4526 / NBRC 13096 / PD 04745): cmlP, Non-ribosomal peptide synthetase CmlP (F2RB81; physiological direction left-to-right; experimental; PMID:17520135)

Literature: PMID:23980641, PMID:17520135
